EC 2.8.3.16: formyl-CoA transferase (BRENDA) (part 1 of 2)
MetaCyc pathways: oxalate degradation II

Protein in Oxalobacter formigenes: frc (O06644) [Baetz 1990, Baetz 1992, Toyota 2008, Berthold 2008]; frc (O06644) (gene frc) [Sidhu 1997, Ricagno 2003a, Ricagno 2003b]; studied in [Jonsson 2004]; present in the intestine of Homo sapiens, the strain was isolated from fecal samples of healthy Chinese [Ye 2007]; frc (O06644) (frc gene) [Khammar 2008]
Reaction and mechanism in Oxalobacter formigenes: formyl-CoA + oxalate = formate + oxalyl-CoA (CoA binding sites are located at the interface between the subunits of the dimer) [Ricagno 2003b]; formyl-CoA + oxalate = formate + oxalyl-CoA (reaction mechanism, no classical ping-pong mechanism) [Ricagno 2003b]
Natural substrates and products in Oxalobacter formigenes: formyl-CoA + oxalate -> formate + oxalyl-CoA [Baetz 1990, Baetz 1992, Ricagno 2003a]; formyl-CoA + oxalate -> formate + oxalyl-CoA (activation-decarboxylation reaction in the catabolism of oxalic acid, degradation and detoxification in mammalian intestinal flora) [Sidhu 1997, Ricagno 2003b]; formyl-CoA + oxalate -> formate + oxalyl-CoA (oxalyl-CoA decarboxylase and formyl-CoA transferase are the key enzymes in the oxalate catabolism of Oxalobacter formigenes which dwell in the intestine of vertebrates and have an important symbiotic relationship with their hosts) [Ye 2007]; formyl-CoA + oxalate -> formate + oxalyl-CoA (FRC and oxalyl-CoA decarboxylase are essential for the survival of Oxalobacter in that they mediate the conversion of oxalate into formate and CO2 in a coupled catalytic cycle) [Toyota 2008]; formyl-CoA + oxalate <=> formate + oxalyl-CoA (oxalate catabolism has a central role in Oxalobacter formigenes, where oxalate serves as vital source of energy as well as carbon) [Berthold 2008]; formyl-CoA + oxalate -> formate + oxalyl-CoA (oxalate is a highly oxidized compound that may be used as C- and energy sources by oxalotrophic bacteria) [Khammar 2008]
Substrates and products in Oxalobacter formigenes: no activity with acetate or malonate [Baetz 1990, Ricagno 2003b]; succinyl-CoA + oxalate -> succinate + oxalyl-CoA (11% of the reaction rate observed with formyl-CoA) [Baetz 1990]; formyl-CoA + oxalate -> formate + oxalyl-CoA [Sidhu 1997, Ricagno 2003b, Ye 2007, Toyota 2008, Khammar 2008]; succinyl-CoA + oxalate -> succinate + oxalyl-CoA (no activity with the recombinant enzyme expressed in Escherichia coli) [Sidhu 1997]; succinyl-CoA + oxalate -> succinate + oxalyl-CoA [Ricagno 2003b]; formyl-CoA + oxalate -> formate + oxalyl-CoA (involvement of the Asp169 side chain in mediating enzyme-catalyzed CoA transfer via a series of anhydride intermediates) [Jonsson 2004]; formyl-CoA + oxalate <=> formate + oxalyl-CoA (catalytic mechanism, beta-aspartyl-CoA thioester as intermediate) [Berthold 2008]
Inhibitors (-) in Oxalobacter formigenes: N-ethylmaleimide (20% inhibition at 1 mM) [Baetz 1990]; p-chloromercuribenzoate (91% inhibition at 1 mM, causes precipitation) [Baetz 1990]; formate [Jonsson 2004]; oxalyl-CoA [Jonsson 2004]; oxalate [Toyota 2008]; Cl- [Berthold 2008]; coenzyme A [Berthold 2008]
Ki in Oxalobacter formigenes: Kis for formate is 17 mM, Kii for formate is 380 mM, Kis for oxalyl-CoA is 0.15 mM, Kii for oxalyl-CoA is 0.28 mM [Jonsson 2004]; 74 mM for oxalate (W48Q FRC, the W48F FRC is not inhibited by oxalate at concentrations of up to 154 mM) [Toyota 2008]; 3 mM for Cl- (chloride is a weak competitive inhibitor to oxalate) [Berthold 2008]; 16.7 mM for coenzyme A [Berthold 2008]
KM in Oxalobacter formigenes: 2.3 mM for succinate (pH 6.7, 25°C) [Baetz 1990]; 3 mM for formyl-CoA (pH 6.7, 25°C) [Baetz 1990]; 5.1 mM for oxalate (pH 6.7, 25°C) [Baetz 1990]; 0.002 mM for formyl-CoA (wild-type FRC) [Toyota 2008]; 0.0047 mM for formyl-CoA (His-FRC) [Toyota 2008]; 0.0058 mM for formyl-CoA (W48Q FRC) [Toyota 2008]; 0.0171 mM for formyl-CoA (W48F FRC) [Toyota 2008]; 0.43 mM for oxalate (W48Q FRC) [Toyota 2008]; 1.2 mM for oxalate (His-FRC) [Toyota 2008]; 1.5 mM for oxalate (W48F FRC) [Toyota 2008]; 3.9 mM for oxalate (wild-type FRC) [Toyota 2008]; 0.002 mM for formyl-CoA (wild-type formyl-CoA transferase) [Berthold 2008]; 0.0047 mM for formyl-CoA (G259A mutant formyl-CoA transferase) [Berthold 2008]; 0.018 mM for formyl-CoA (G260A mutant formyl-CoA transferase) [Berthold 2008]; 0.033 mM for formyl-CoA (Q17A mutant formyl-CoA transferase) [Berthold 2008]; 3.9 mM for oxalate (wild-type formyl-CoA transferase) [Berthold 2008]; 12.1 mM for oxalate (G259A mutant formyl-CoA transferase) [Berthold 2008]; 13.2 mM for oxalate (Q17A mutant formyl-CoA transferase) [Berthold 2008]; 18 mM for oxalate (G260A mutant formyl-CoA transferase) [Berthold 2008]
kcat in Oxalobacter formigenes: 4.3 s-1 for oxalate [Jonsson 2004]; 4.3 s-1 for formyl-CoA [Jonsson 2004]
Specific activity in Oxalobacter formigenes: 2.15 µmol/min/mg (purified enzyme) [Baetz 1990]; 0.63 µmol/min/mg (cytoplasmic fraction) [Baetz 1992]
Localisation in Oxalobacter formigenes: cytosol [Baetz 1992]; cytoplasm (of transfected HEK-293 cells) [Ye 2007]
Source tissue in Oxalobacter formigenes: enrichment culture (oxalate enrichment culture) [Khammar 2008]; soil (soil samples are collected below the Ca-oxalate producing trees Milicia excelsa and Afzelia africana and in a similar soil distant from trees) [Khammar 2008]
Variants in Oxalobacter formigenes: D169A (mutant enzyme is correctly folded and forms interlocked dimers, 1300fold decrease in activity) [Jonsson 2004]; D169E (mutant enzyme is correctly folded and forms interlocked dimers, inactive mutant enzyme) [Jonsson 2004]; D169S (mutant enzyme is correctly folded and forms interlocked dimers, inactive mutant enzyme) [Jonsson 2004]; W48F (FRC variant) [Toyota 2008]; W48Q (FRC variant) [Toyota 2008]; G259A (site-directed mutagenesis) [Berthold 2008]; G260A (site-directed mutagenesis) [Berthold 2008]; Q17A (site-directed mutagenesis) [Berthold 2008]
Subunits in Oxalobacter formigenes: monomer (1 * 44000, SDS-PAGE) [Baetz 1990]; monomer (1 * 45000, recombinant enzyme, SDS-PAGE) [Sidhu 1997]; dimer (enzyme monomers are tightly interacting and are interlocked, three-dimensional crystal structure analysis) [Ricagno 2003b]; dimer [Jonsson 2004]; dimer (identified through crystallographic freeze-trapping experiments with formyl-CoA and oxalyl-CoA in the absence of acceptor carboxylic acid) [Berthold 2008]
Molecular weight in Oxalobacter formigenes: 44000 Da (1 * 44000, SDS-PAGE) [Baetz 1990]; 44700 Da (gel filtration) [Baetz 1990]; 45000 Da (1 * 45000, recombinant enzyme, SDS-PAGE) [Sidhu 1997]; 81000 Da (gel filtration) [Jonsson 2004]
pH optimum in Oxalobacter formigenes: 6.5-7.5 [Baetz 1990]
Temperature optimum in Oxalobacter formigenes: 25 °C (assay at) [Baetz 1990]
pI in Oxalobacter formigenes: 4.7-4.8 [Baetz 1990]
Storage in Oxalobacter formigenes: -80°C, 25 mM sodium phosphate, pH 6.2, 300 mM NaCl, 1 mM dithiothreitol and 10% glycerol [Berthold 2008]
Crystal structure in Oxalobacter formigenes: purified recombinant enzyme from overexpression in Escherichia coli, hanging drop method, protein solution: 7.5 mg/ml, 25 mM MES, pH 6.2, 10% glycerol, drop volume 0.002 ml, reservoir solution: 100 mM HEPES, pH 7.5, 26% polyethylene glycol 4000, 0.5 M MgCl2, 291 K, 1 week, X-ray diffraction structure determination and analysis [Ricagno 2003a]; purified recombinant selenocysteine-substituted enzyme, hanging drop method, protein solution: 4.75 mg/ml, 25 mM MES, pH 6.2, 10% glycerol, drop volume 0.002 ml, reservoir solution: 100 mM HEPES, pH 7.5, 26% polyethylene glycol 4000, 0.5 M MgCl2, 291 K, 2 weeks, X-ray diffraction structure determination and analysis [Ricagno 2003b]; crystallization and structure determination of the enzyme/oxalyl-CoA complex, hanging drop technique. Crystallization and structure determination of the D169A, D169E, and D169S mutants [Jonsson 2004]; FRC variants W48F and W48Q, hanging drop vapour diffusion method [Toyota 2008]; beta-aspartyl-CoA thioester intermediate is identified by x-ray crystallography [Berthold 2008]
Cloning in Oxalobacter formigenes: DNA sequence determination and analysis, monocistronic operon, overexpression in Escherichia coli, activity is similar to the wild-type enzyme [Sidhu 1997]; selenocysteine-substituted enzyme mutant, expression in Escherichia coli [Ricagno 2003b]; stable expression in human embryo kidney 293 cells [Ye 2007]; expression Escherichia coli BL21-DE3 [Toyota 2008]; expression in Escherichia coli BL21-DE3 [Berthold 2008]; expression in Escherichia coli XL1 [Khammar 2008]
Purification in Oxalobacter formigenes: 31.2fold, to homogeneity [Baetz 1990]; partial, fractionation [Baetz 1992]; recombinant from Escherichia coli JM109 [Sidhu 1997]; recombinant from Escherichia coli BL21, to homogeneity [Ricagno 2003a]; selenocysteine-substituted enzyme mutant, recombinant from Escherichia coli, to homogeneity [Ricagno 2003b]; enzyme recombinantly expressed in Escherichia coli [Jonsson 2004]; His-tagged FRC protein is purified by Ni-nitrilotriacetic acid column and subsequent gel filtration [Toyota 2008]; DEAE anion exchange chromatography, Blue-Sepharose fast flow affinity chromatography, Sephadex G-250 size exclusion chromatography, and QHP anion exchange chromatography [Berthold 2008]
Application in Oxalobacter formigenes: medicine (gene therapy of hyperoxaluria) [Ye 2007]; environmental protection (bacterial oxalate-degrading function, microbiological processes are considered as the main oxalate sinks in natural environments, in soil oxalate from fungi, plant root exudates and decaying plant tissues display powerful metal chelating properties. Oxalate takes part in plant nutrition status by increasing the availability of phosphate and other poorly soluble micro-nutriments, through its ability to complex and remove excess metal cations. It also plays an important role in the detoxification of heavy metals in the vicinity of plant roots.) [Khammar 2008]; medicine (bacterial oxalate-degrading function, in humans an accumulation of oxalic acid can result in a number of pathologic conditions, including hyperoxaluria, urolithiasis, renal failure, cardiomyopathy and cardiac conductance disorders) [Khammar 2008]; molecular biology (use of the frc gene as template for PCR to detect oxalotrophic bacteria) [Khammar 2008]
Names used in Oxalobacter formigenes: FRC [Jonsson 2004, Ye 2007, Toyota 2008]; formyl-CoA-transferase [Ye 2007, Toyota 2008, Khammar 2008]; formyl-coenzyme A transferase [Berthold 2008]

Protein in Escherichia coli: MG1655 [Toyota 2008]; frc (P69902) (B, frc gene, but no Ca-oxalat utilization; frc (P69902): K12, frc gene) [Khammar 2008]
Natural substrates and products in Escherichia coli: formyl-CoA + oxalate -> formate + oxalyl-CoA (YfdW catalyzes the conversion of oxalate into oxalyl-CoA by using formyl-CoA as a donor, YfdW is a formyl-CoA transferase and YfdW appears to be more stringent than the corresponding enzyme (FRC) in Oxalobacter in employing formyl-CoA and oxalate as substrates) [Toyota 2008]; formyl-CoA + oxalate -> formate + oxalyl-CoA (oxalate is a highly oxidized compound that may be used as C- and energy sources by oxalotrophic bacteria) [Khammar 2008]
Substrates and products in Escherichia coli: formyl-CoA + oxalate -> formate + oxalyl-CoA [Toyota 2008, Khammar 2008]
Inhibitors (-) in Escherichia coli: acetyl-CoA [Toyota 2008]; coenzyme A (free CoA) [Toyota 2008]; oxalate (substrate inhibition) [Toyota 2008]
Ki in Escherichia coli: 23 mM for oxalate [Toyota 2008]
KM in Escherichia coli: 0.35 mM for formyl-CoA (His-YfdW) [Toyota 2008]; 0.51 mM for oxalate (His-YfdW) [Toyota 2008]
Source tissue in Escherichia coli: enrichment culture (oxalate enrichment culture) [Khammar 2008]; soil (soil samples are collected below the Ca-oxalate producing trees Milicia excelsa and Afzelia africana and in a similar soil distant from trees) [Khammar 2008]
Cloning in Escherichia coli: expression in Escherichia coli K12 [Toyota 2008]; expression in Escherichia coli XL1 [Khammar 2008]
Purification in Escherichia coli: His-tagged YfdW protein is purified by metal affinity chromatography and subsequent gel filtration on a Superdex 200 column, eluting with 5 mM HEPES buffer containing 150 mM NaCl, pH 7.5. [Toyota 2008]
Application in Escherichia coli: environmental protection (bacterial oxalate-degrading function, microbiological processes are considered as the main oxalate sinks in natural environments, in soil oxalate from fungi, plant root exudates and decaying plant tissues display powerful metal chelating properties. Oxalate takes part in plant nutrition status by increasing the availability of phosphate and other poorly soluble micro-nutriments, through its ability to complex and remove excess metal cations. It also plays an important role in the detoxification of heavy metals in the vicinity of plant roots.) [Khammar 2008]; medicine (bacterial oxalate-degrading function, in humans an accumulation of oxalic acid can result in a number of pathologic conditions, including hyperoxaluria, urolithiasis, renal failure, cardiomyopathy and cardiac conductance disorders) [Khammar 2008]; molecular biology (use of the frc gene as template for PCR to detect oxalotrophic bacteria) [Khammar 2008]
Names used in Escherichia coli: formyl coenzyme A transferase [Toyota 2008]; YfdW [Toyota 2008]; formyl-CoA-transferase [Khammar 2008]

Protein in Acetobacter aceti: frc (A9X6P7) [Mullins 2012]
Natural substrates and products in Acetobacter aceti: formyl-CoA + oxalate -> formate + oxalyl-CoA [Mullins 2012]
KM in Acetobacter aceti: 0.0034 mM for formyl-CoA (in 50 mM potassium phosphate, pH 6.7, at 25°C) [Mullins 2012]; 1.11 mM for oxalate (in 50 mM potassium phosphate, pH 6.7, at 25°C) [Mullins 2012]
kcat in Acetobacter aceti: 4.5 s-1 for formyl-CoA (in 50 mM potassium phosphate, pH 6.7, at 25°C) [Mullins 2012]; 5 s-1 for oxalate (in 50 mM potassium phosphate, pH 6.7, at 25°C) [Mullins 2012]
kcat/KM in Acetobacter aceti: 4.5 mM-1 s-1 for oxalate (in 50 mM potassium phosphate, pH 6.7, at 25°C) [Mullins 2012]; 1300 mM-1 s-1 for formyl-CoA (in 50 mM potassium phosphate, pH 6.7, at 25°C) [Mullins 2012]
Expression in Acetobacter aceti: up-regulated (the enzyme is induced by acid stress) [Mullins 2012]
Localisation in Acetobacter aceti: cytoplasm [Mullins 2012]
Subunits in Acetobacter aceti: homodimer (2 * 47000, His6-tagged enzyme, SDS-PAGE) [Mullins 2012]; homodimer (2 * 49610, electrospray ionization mass spectrometry) [Mullins 2012]
Molecular weight in Acetobacter aceti: 47000 Da (2 * 47000, His6-tagged enzyme, SDS-PAGE) [Mullins 2012]; 49610 Da (2 * 49610, electrospray ionization mass spectrometry) [Mullins 2012]; 83000 Da (His6-tagged enzyme, gel filtration) [Mullins 2012]; 99000 Da (calculated from amino acid sequence) [Mullins 2012]
Crystal structure in Acetobacter aceti: His6-tagged enzyme, in complex with CoA, hanging drop vapor diffusion method, using 24% (w/v) PEG 4000 and 100 mM bicine, pH 8.8 [Mullins 2012]
Cloning in Acetobacter aceti: expressed in Escherichia coli BL21(DE3) cells [Mullins 2012]
Purification in Acetobacter aceti: iminodiacetate-Ni2+ Sepharose column chromatography [Mullins 2012]
Names used in Acetobacter aceti: FCOCT [Mullins 2012]; formyl-CoA:oxalate CoA-transferase [Mullins 2012]; uctB [Mullins 2012]

Protein in Lactobacillus acidophilus: studied in [Azcarate-Peril 2006]; diverse strains, overview [Turroni 2007]
Natural substrates and products in Lactobacillus acidophilus: formyl-CoA + oxalate -> formate + oxalyl-CoA (the enzyme is required for oxalate degradation together with oxalyl-CoA decarboxylase, EC 4.1.1.8, overview) [Azcarate-Peril 2006]; formyl-CoA + oxalate -> formate + oxalyl-CoA (the enzyme is required for oxalate degradation together with oxalyl-CoA decarboxylase, EC 4.1.1.8, overview, contribution of Lactobacillus in regulating the intestinal oxalate homeostasis in the human host) [Turroni 2007]
Substrates and products in Lactobacillus acidophilus: formyl-CoA + oxalate -> formate + oxalyl-CoA [Azcarate-Peril 2006, Turroni 2007]
Activators (+) in Lactobacillus acidophilus: oxalate induces the expression of genes frc and oxc [Azcarate-Peril 2006]
Variants in Lactobacillus acidophilus: construction of a frc deletion mutant, frc expression specifically improves survival in the presence of oxalic acid at pH 3.5, the frc mutant is unable to degrade oxalate, phenotype, overview [Azcarate-Peril 2006]
Subunits in Lactobacillus acidophilus: x * 50000, recombinant enzyme, SDS-PAGE [Turroni 2007]
Molecular weight in Lactobacillus acidophilus: 50000 Da (x * 50000, recombinant enzyme, SDS-PAGE) [Turroni 2007]
pH optimum in Lactobacillus acidophilus: 6.8 (assay at) [Turroni 2007]
Temperature optimum in Lactobacillus acidophilus: 37 °C (assay at) [Turroni 2007]
Cloning in Lactobacillus acidophilus: gene frc, organized in the oxc operon, DNA and amino acid sequence determination and analysis, transcriptional and quantitative expression analysis, mildly acidic conditions are a prerequisite for frc and oxc transcription, phylogenetic analysis [Azcarate-Peril 2006]; gene frc, from strain LA14, DNA and amino acid sequence determination and analysis, overexpression of N-terminally His-tagged enzyme in Escherichia coli strain BL21(DE3) [Turroni 2007]

Protein in Ancylobacter oerskovii / Arquibacter sp. / Azorhizobium sp. / Azospirillum brasilense / Azospirillum lipoferum / Cupriavidus oxalaticus / Herminiimonas saxobsidens / Methylobacterium organophilum / Methylorubrum extorquens / Methylorubrum thiocyanatum / Oxalicibacterium flavum / Pandoraea sp. / Starkeya novella / Streptomyces violaceoruber / Variovorax paradoxus / Xanthobacter flavus: studied in [Khammar 2008]
Natural substrates and products in Ancylobacter oerskovii / Arquibacter sp. / Azorhizobium sp. / Azospirillum brasilense / Azospirillum lipoferum / Cupriavidus oxalaticus / Herminiimonas saxobsidens / Methylobacterium organophilum / Methylorubrum extorquens / Methylorubrum thiocyanatum / Oxalicibacterium flavum / Pandoraea sp. / Starkeya novella / Streptomyces violaceoruber / Variovorax paradoxus / Xanthobacter flavus: formyl-CoA + oxalate -> formate + oxalyl-CoA (oxalate is a highly oxidized compound that may be used as C- and energy sources by oxalotrophic bacteria) [Khammar 2008]
Substrates and products in Ancylobacter oerskovii / Arquibacter sp. / Azorhizobium sp. / Azospirillum brasilense / Azospirillum lipoferum / Cupriavidus oxalaticus / Herminiimonas saxobsidens / Methylobacterium organophilum / Methylorubrum extorquens / Methylorubrum thiocyanatum / Oxalicibacterium flavum / Pandoraea sp. / Starkeya novella / Streptomyces violaceoruber / Variovorax paradoxus / Xanthobacter flavus: formyl-CoA + oxalate -> formate + oxalyl-CoA [Khammar 2008]
Source tissue in Ancylobacter oerskovii / Arquibacter sp. / Azorhizobium sp. / Azospirillum brasilense / Azospirillum lipoferum / Cupriavidus oxalaticus / Herminiimonas saxobsidens / Methylobacterium organophilum / Methylorubrum extorquens / Methylorubrum thiocyanatum / Oxalicibacterium flavum / Pandoraea sp. / Starkeya novella / Streptomyces violaceoruber / Variovorax paradoxus / Xanthobacter flavus: enrichment culture (oxalate enrichment culture) [Khammar 2008]; soil (soil samples are collected below the Ca-oxalate producing trees Milicia excelsa and Afzelia africana and in a similar soil distant from trees) [Khammar 2008]
Cloning in Ancylobacter oerskovii / Arquibacter sp. / Azorhizobium sp. / Azospirillum brasilense / Azospirillum lipoferum / Cupriavidus oxalaticus / Herminiimonas saxobsidens / Methylobacterium organophilum / Methylorubrum extorquens / Methylorubrum thiocyanatum / Oxalicibacterium flavum / Pandoraea sp. / Starkeya novella / Streptomyces violaceoruber / Variovorax paradoxus / Xanthobacter flavus: expression in Escherichia coli XL1 [Khammar 2008]
Application in Ancylobacter oerskovii / Arquibacter sp. / Azorhizobium sp. / Azospirillum brasilense / Azospirillum lipoferum / Cupriavidus oxalaticus / Herminiimonas saxobsidens / Methylobacterium organophilum / Methylorubrum extorquens / Methylorubrum thiocyanatum / Oxalicibacterium flavum / Pandoraea sp. / Starkeya novella / Streptomyces violaceoruber / Variovorax paradoxus / Xanthobacter flavus: environmental protection (bacterial oxalate-degrading function, microbiological processes are considered as the main oxalate sinks in natural environments, in soil oxalate from fungi, plant root exudates and decaying plant tissues display powerful metal chelating properties. Oxalate takes part in plant nutrition status by increasing the availability of phosphate and other poorly soluble micro-nutriments, through its ability to complex and remove excess metal cations. It also plays an important role in the detoxification of heavy metals in the vicinity of plant roots.) [Khammar 2008]; medicine (bacterial oxalate-degrading function, in humans an accumulation of oxalic acid can result in a number of pathologic conditions, including hyperoxaluria, urolithiasis, renal failure, cardiomyopathy and cardiac conductance disorders) [Khammar 2008]; molecular biology (use of the frc gene as template for PCR to detect oxalotrophic bacteria) [Khammar 2008]
Names used in Ancylobacter oerskovii / Arquibacter sp. / Azorhizobium sp. / Azospirillum brasilense / Azospirillum lipoferum / Cupriavidus oxalaticus / Herminiimonas saxobsidens / Methylobacterium organophilum / Methylorubrum extorquens / Methylorubrum thiocyanatum / Oxalicibacterium flavum / Pandoraea sp. / Starkeya novella / Streptomyces violaceoruber / Variovorax paradoxus / Xanthobacter flavus: formyl-CoA-transferase [Khammar 2008]

Protein in Ancylobacter polymorphus: B3VMH8 (fragment) [Khammar 2008]
Natural substrates and products in Ancylobacter polymorphus: formyl-CoA + oxalate -> formate + oxalyl-CoA (oxalate is a highly oxidized compound that may be used as C- and energy sources by oxalotrophic bacteria) [Khammar 2008]
Substrates and products in Ancylobacter polymorphus: formyl-CoA + oxalate -> formate + oxalyl-CoA [Khammar 2008]
Source tissue in Ancylobacter polymorphus: enrichment culture (oxalate enrichment culture) [Khammar 2008]; soil (soil samples are collected below the Ca-oxalate producing trees Milicia excelsa and Afzelia africana and in a similar soil distant from trees) [Khammar 2008]
Cloning in Ancylobacter polymorphus: expression in Escherichia coli XL1 [Khammar 2008]
Application in Ancylobacter polymorphus: environmental protection (bacterial oxalate-degrading function, microbiological processes are considered as the main oxalate sinks in natural environments, in soil oxalate from fungi, plant root exudates and decaying plant tissues display powerful metal chelating properties. Oxalate takes part in plant nutrition status by increasing the availability of phosphate and other poorly soluble micro-nutriments, through its ability to complex and remove excess metal cations. It also plays an important role in the detoxification of heavy metals in the vicinity of plant roots.) [Khammar 2008]; medicine (bacterial oxalate-degrading function, in humans an accumulation of oxalic acid can result in a number of pathologic conditions, including hyperoxaluria, urolithiasis, renal failure, cardiomyopathy and cardiac conductance disorders) [Khammar 2008]; molecular biology (use of the frc gene as template for PCR to detect oxalotrophic bacteria) [Khammar 2008]
Names used in Ancylobacter polymorphus: formyl-CoA-transferase [Khammar 2008]

Protein in Bradyrhizobium japonicum: frc (Q89QH2) (USDA 110, gene frc, no detection of the frc-gene in Klebsiella oxytoca, Bacillus subtilis, Micrococcus luteus, Microvirgula aerodenitrificans, Paracoccus denitrificans, Rhodococcus opacus, Xanthobacter agilis and Pseudomonas aeruginosa) [Khammar 2008]
Natural substrates and products in Bradyrhizobium japonicum: formyl-CoA + oxalate -> formate + oxalyl-CoA (oxalate is a highly oxidized compound that may be used as C- and energy sources by oxalotrophic bacteria) [Khammar 2008]
Substrates and products in Bradyrhizobium japonicum: formyl-CoA + oxalate -> formate + oxalyl-CoA [Khammar 2008]
Source tissue in Bradyrhizobium japonicum: enrichment culture (oxalate enrichment culture) [Khammar 2008]; soil (soil samples are collected below the Ca-oxalate producing trees Milicia excelsa and Afzelia africana and in a similar soil distant from trees) [Khammar 2008]
Cloning in Bradyrhizobium japonicum: expression in Escherichia coli XL1 [Khammar 2008]
Application in Bradyrhizobium japonicum: environmental protection (bacterial oxalate-degrading function, microbiological processes are considered as the main oxalate sinks in natural environments, in soil oxalate from fungi, plant root exudates and decaying plant tissues display powerful metal chelating properties. Oxalate takes part in plant nutrition status by increasing the availability of phosphate and other poorly soluble micro-nutriments, through its ability to complex and remove excess metal cations. It also plays an important role in the detoxification of heavy metals in the vicinity of plant roots.) [Khammar 2008]; medicine (bacterial oxalate-degrading function, in humans an accumulation of oxalic acid can result in a number of pathologic conditions, including hyperoxaluria, urolithiasis, renal failure, cardiomyopathy and cardiac conductance disorders) [Khammar 2008]; molecular biology (use of the frc gene as template for PCR to detect oxalotrophic bacteria) [Khammar 2008]
Names used in Bradyrhizobium japonicum: formyl-CoA-transferase [Khammar 2008]

Protein in Bradyrhizobium sp.: frc (A5EGD7) (BTAi1, frc gene) [Khammar 2008]
Natural substrates and products in Bradyrhizobium sp.: formyl-CoA + oxalate -> formate + oxalyl-CoA (oxalate is a highly oxidized compound that may be used as C- and energy sources by oxalotrophic bacteria) [Khammar 2008]
Substrates and products in Bradyrhizobium sp.: formyl-CoA + oxalate -> formate + oxalyl-CoA [Khammar 2008]
Source tissue in Bradyrhizobium sp.: enrichment culture (oxalate enrichment culture) [Khammar 2008]; soil (soil samples are collected below the Ca-oxalate producing trees Milicia excelsa and Afzelia africana and in a similar soil distant from trees) [Khammar 2008]
Cloning in Bradyrhizobium sp.: expression in Escherichia coli XL1 [Khammar 2008]
Application in Bradyrhizobium sp.: environmental protection (bacterial oxalate-degrading function, microbiological processes are considered as the main oxalate sinks in natural environments, in soil oxalate from fungi, plant root exudates and decaying plant tissues display powerful metal chelating properties. Oxalate takes part in plant nutrition status by increasing the availability of phosphate and other poorly soluble micro-nutriments, through its ability to complex and remove excess metal cations. It also plays an important role in the detoxification of heavy metals in the vicinity of plant roots.) [Khammar 2008]; medicine (bacterial oxalate-degrading function, in humans an accumulation of oxalic acid can result in a number of pathologic conditions, including hyperoxaluria, urolithiasis, renal failure, cardiomyopathy and cardiac conductance disorders) [Khammar 2008]; molecular biology (use of the frc gene as template for PCR to detect oxalotrophic bacteria) [Khammar 2008]
Names used in Bradyrhizobium sp.: formyl-CoA-transferase [Khammar 2008]

Protein in Cupriavidus necator: frc (Q0K0H8), Q46S66, Q46S72 (frc (Q0K0H8): H16 gene; Q46S66: JMP134, Reut_B4669 gene; Q46S72: JMP 134) [Khammar 2008]
Natural substrates and products in Cupriavidus necator: formyl-CoA + oxalate -> formate + oxalyl-CoA (oxalate is a highly oxidized compound that may be used as C- and energy sources by oxalotrophic bacteria) [Khammar 2008]
Substrates and products in Cupriavidus necator: formyl-CoA + oxalate -> formate + oxalyl-CoA [Khammar 2008]
Source tissue in Cupriavidus necator: enrichment culture (oxalate enrichment culture) [Khammar 2008]; soil (soil samples are collected below the Ca-oxalate producing trees Milicia excelsa and Afzelia africana and in a similar soil distant from trees) [Khammar 2008]
Cloning in Cupriavidus necator: expression in Escherichia coli XL1 [Khammar 2008]
Application in Cupriavidus necator: environmental protection (bacterial oxalate-degrading function, microbiological processes are considered as the main oxalate sinks in natural environments, in soil oxalate from fungi, plant root exudates and decaying plant tissues display powerful metal chelating properties. Oxalate takes part in plant nutrition status by increasing the availability of phosphate and other poorly soluble micro-nutriments, through its ability to complex and remove excess metal cations. It also plays an important role in the detoxification of heavy metals in the vicinity of plant roots.) [Khammar 2008]; medicine (bacterial oxalate-degrading function, in humans an accumulation of oxalic acid can result in a number of pathologic conditions, including hyperoxaluria, urolithiasis, renal failure, cardiomyopathy and cardiac conductance disorders) [Khammar 2008]; molecular biology (use of the frc gene as template for PCR to detect oxalotrophic bacteria) [Khammar 2008]
Names used in Cupriavidus necator: formyl-CoA-transferase [Khammar 2008]

References:
[Baetz 1990] Baetz, A.L.; Allison, M.J. Purification and characterization of formyl-coenzyme A transferase from Oxalobacter formigenes (1990), J. Bacteriol., 172, 3537-3540.
[Baetz 1992] Baetz, A.L.; Allison, M.J. Localization of oxalyl-coenzyme A decarboxylase, and formyl-coenzyme A transferase in Oxalobacter formigenes cells (1992), Syst. Appl. Microbiol., 15, 167-171.
[Sidhu 1997] Sidhu, H.; Ogden, S.D.; Lung, H.Y.; Luttge, B.G.; Baetz, A.L.; Peck, A.B. DNA sequencing and expression of the formyl coenzyme A transferase gene, frc, from, Oxalobacter formigenes (1997), J. Bacteriol., 179, 3378-3381.
[Ricagno 2003a] Ricagno, S.; Jonsson, S.; Richards, N.; Lindqvist, Y. Crystallization and preliminary crystallographic analysis of formyl-CoA tranferase from Oxalobacter formigenes (2003), Acta Crystallogr. Sect. D, 59, 1276-1277.
[Ricagno 2003b] Ricagno, S.; Jonsson, S.; Richards, N.; Lindqvist, Y. Formyl-CoA transferase encloses the CoA binding site at the interface of an interlocked dimer (2003), EMBO J., 22, 3210-3219.
[Jonsson 2004] Jonsson, S.; Ricagno, S.; Lindqvist, Y.; Richards, N.G. Kinetic and mechanistic characterization of the formyl-CoA transferase from Oxalobacter formigenes (2004), J. Biol. Chem., 279, 36003-36012.
[Azcarate-Peril 2006] Azcarate-Peril, M.A.; Bruno-Barcena, J.M.; Hassan, H.M.; Klaenhammer, T.R. Transcriptional and functional analysis of oxalyl-coenzyme A (CoA) decarboxylase and formyl-CoA transferase genes from Lactobacillus acidophilus (2006), Appl. Environ. Microbiol., 72, 1891-1899.
[Turroni 2007] Turroni, S.; Vitali, B.; Bendazzoli, C.; Candela, M.; Gotti, R.; Federici, F.; Pirovano, F.; Brigidi, P. Oxalate consumption by lactobacilli: evaluation of oxalyl-CoA decarboxylase and formyl-CoA transferase activity in Lactobacillus acidophilus (2007), J. Appl. Microbiol., 103, 1600-1609.
[Ye 2007] Ye, Z.Q.; Kong, D.B.; Chen, Z.Q.; Yao, L.F.; Guo, H.; Yu, X.; Liu, G.L.; Yang, W.M. Stable expression of the oxc and frc genes from Oxalobacter formigenes in human embryo kidney 293 cells: implications for gene therapy of hyperoxaluria (2007), Int. J. Mol. Med., 20, 521-526.
[Toyota 2008] Toyota, C.G.; Berthold, C.L.; Gruez, A.; Jonsson, S.; Lindqvist, Y.; Cambillau, C.; Richards, N.G. Differential substrate specificity and kinetic behavior of Escherichia coli YfdW and Oxalobacter formigenes formyl coenzyme A transferase (2008), J. Bacteriol., 190, 2556-2564.
[Berthold 2008] Berthold, C.L.; Toyota, C.G.; Richards, N.G.; Lindqvist, Y. Reinvestigation of the catalytic mechanism of formyl-CoA transferase, a class III CoA-transferase (2008), J. Biol. Chem., 283, 6519-6529.
[Khammar 2008] Khammar, N.; Martin, G.; Ferro, K.; Job, D.; Aragno, M.; Verrecchia, E. Use of the frc gene as a molecular marker to characterize oxalate-oxidizing bacterial abundance and diversity structure in soil (2008), J. Microbiol. Methods, 76, 120-127.
[Mullins 2012] Mullins, E.A.; Starks, C.M.; Francois, J.A.; Sael, L.; Kihara, D.; Kappock, T.J. Formyl-coenzyme A (CoA):oxalate CoA-transferase from the acidophile Acetobacter aceti has a distinctive electrostatic surface and inherent acid stability (2012), Protein Sci., 21, 686-696.